EC 3.6.5.2: small monomeric GTPase (BRENDA) (part 1 of 9)
Synonyms: Alp41, Alp41/Arl2, ARD1, Arf 1, Arf 1-6, Arf-like 3 small GTPase, Arl6, Arl6/BBS3, Arl9, AtRopGEF12, Cdc42, Cdc42Hs, Der, Der GTPase, double Era-like protein, EC 3.6.1.47, EF-Tu, EhRab11B, elF-2, EmRas, FgCdc42, FgRac1, FgRHO1, FgRHO2, FgRHO3, FgRHO4, GCC185, Gem, GhRac1 GTPase, Gsp1p, GTP-phosphohydrolase, GTPase, GTPase Alp41/Arl2, GTPase TcRho1, GTPase Toc33, GTPase Toc33/34, guanine triphosphatase, guanosine 5'-triphosphatase, guanosine triphosphatase, H-Ras, K-Ras, Kir, Krev-1, M-Ras, monomeric G protein, monomeric GTPase, More, OsRac1, p21 ras, PRA, Pra2, Pra3, Rab GTPase, Rab GTPase protein 5, Rab11, Rab15, Rab18, Rab1a, Rab1B, Rab21, Rab23, Rab27a, Rab27a GTPase, Rab27B, Rab2A, Rab2B, Rab30, Rab33A, Rab35, Rab36, Rab37, Rab38, Rab3A, Rab4a, Rab6A, Rab6B, Rab9A, Rab9B, RabE, RabE1d, Rac, Rac GTPase, Rac1, Rac1 GTPase, Rac2, Rac3, Rac4, Rad, Rad GTPase, Ral GTPase, RalA, RalB, Ran, RAP, Rap GTPase, Rap1, Rap1 small GTPase, Rap1A, Rap1b, Rap2, Rap2 small GTPase, Rap2C, RAS, Ras GTPase, Ras homolog enriched in brain-like protein 1, Ras proximity 1, Ras related GTPase Rap, Ras-associated protein 1, Ras-related protein rab-5, putative, Ras-related small GTPase, RAS1, RAS2, RasL10B, Rasl11a, Rem2, Rhb1, Rheb, Rheb GTPase, RHEBL1, Rho, Rho family small GTPase, Rho GTPase, RHO-1, Rho-GTPase, Rho-type GTPase, Rho-type small GTPase, Rho1, Rho1p, Rho3, Rho3p, RhoA, rhoA p21, RhoB, rhoB p20, RhoC, RhoGTPase, RhoH, ribosomal GTPase, ribosome-small-subunit-dependent GTPase A, RsgA, Ryh1, Ryh1 GTPase, Sar1, SdArf1, SdArf1-like, SdArf10, SdArf5, SdArf6, SdArl1, SdCdc42, SdK-Ras2, SdRab-like1, SdRab-like2, SdRab-like3, SdRab-like4, SdRab-like5, SdRab-like6, SdRab1-like, SdRab10, SdRab11, SdRab14, SdRab18, SdRab2, SdRab20-like, SdRab21, SdRab21-like, SdRab24, SdRab28, SdRab3, SdRab32, SdRab35, SdRab39, SdRab4, SdRab41/43, SdRab5, SdRab8, SdRac, SdRalA, SdRan, SdRap1, SdRap1-like, SdRheb, SdRho1, SdRho2, SdRho3, small G protein, small GTPase, small GTPase ARF6, small GTPase LIP1, small GTPase protein Rac-1, small GTPase Rab1, small GTPase Rab11b, small GTPase Rab2, small GTPase Rab21, small GTPase Rab27b, small GTPase Rac, small GTPase Rac-1, small GTPase Ral, small GTPase Ras, small GTPase Rho, small GTPase RhoA, small GTPase RhoV, small GTPase Rnd1, small GTPases Rab5, small GTPases Ral5, small nuclear GTPase Ran, small Rho GTPase, small Rho GTPase Rac1, small, monomeric G protein, small-GTPase, SmGTP, TbArl6, TcRABL4, vacuolar Rab GTPase, Wrch-1, YjeQ, Ypt1, Ypt7, Ypt7p, YsxC
KEGG pathways: Purine metabolism

Protein in Homo sapiens: studied in [Sauvage 1991, Haberland 1999, Illenberger 1998, Gamblin S.J.; Smerdon 1998, Hall 1998, Vitale 1998, Rittinger 1997, Polakis 1991, Janoueix-Lerosey 1992, Geyer 1997, Fischer 1996, Li 1997, Jones 1995, Quilliam 1990, Bourne 1991, Zhao 2002, Menasche 2003, Wennerberg 2004, Yu 2004, Yanuar 2005, Paganini 2006, Zou 2006, Huber 2005, Yanuar 2006, Shutes 2006]; studied in [Li 2004, Hirai 2007, Nikolova 2007, Liao 2008, Fu 2007a, Miyano 2007, de Gorter 2008, Burguete 2008, Crema 2006, Martinez-Salgado 2008, Selvakumar 2008, Miyano 2006, Kawato 2008, Dada 2007, Scapin 2006, Koziel 2008, Clarke 2008, Kobayashi 2009, Fenwick 2009, Li 2009, Carmona 2009, Nie 2008, Lu 2009, He 2008, Yin 2008]; studied in [Birukov 2009, Hayes 2009, Higashi 2009, Fueller 2008b, Hsiao 2014, Knihtila 2019]; RASL11A (Q6T310), ARL9 (Q6T311) (RASL11A (Q6T310): two isoforms of RASL11A transcript with different sizes of 1.6 and 1.2 kb) [Louro 2004]; RAC3 (P60763) [Haeusler 2003]; RAB21 (Q9UL25) [Simpson 2004]; RHEBL1 (Q8TAI7) [Yuan 2005]; RHOH (Q15669) [Fueller 2008a]; two closely related isoforms, Rap1A and Rap1B encoded by genes rap1a and rap1b [Jeyaraj 2011]; two Sar1 isoforms Sar1a and Sar1b [Zoppino 2010]; HRAS (P01112), KRAS (P01116), RHOA (P61586) (HRAS (P01112): H-Ras; KRAS (P01116): K-Ras; RHOA (P61586): RhoA) [Kopra 2014]; RHEB (Q15382) [Lee 2013]; RHOB (P62745) [Huelsenbeck 2013]; RAB8A (P61006), RAB2A (P61019), RAB1A (P62820), RAB2B (Q8WUD1), RAB1B (Q9H0U4), RAB6B (Q9NRW1) [Aizawa 2015]; RAC2 (P15153), RAC3 (P60763), RAC1 (P63000) (RAC2 (P15153): isozyme Rac2; RAC3 (P60763): isozyme Rac3; RAC1 (P63000): isozyme Rac1) [Ferri 2013]; RHOA (P61586) [Shen 2012]; RAB37 (Q96AX2) [Tsai 2014]; RHOC (P08134), RHOA (P61586), RHOB (P62745) [Schaefer 2014]; RAC2 (P15153), CDC42 (P60953), RHOA (P61586), RAC1 (P63000) [Spuul 2014]; RAB13 (P51153) [Zhang 2017]; ARF6 (P62330) [Yoo 2019]; ARL2 (P36404) [Francis 2017]
Reaction and mechanism in Homo sapiens: GTP + H2O = GDP + phosphate (mechanism, biphasic reaction) [Zhao 2002]; GTP + H2O = GDP + phosphate (a family of about 50 enzymes with a molecular mass of 21 kDa that are distantly related to the alpha-subunit of heterotrimeric G-protein GTPase, EC 3.6.1.46, they are involved in cell-growth regulation, Ras subfamily, membrane vesicle traffic and uncoating, Rab and ARF subfamilies, nuclear protein import, Ran subfamily, and organization of the cytoskeleton, Rho and Rac subfamilies) [Louro 2004]
Natural substrates and products in Homo sapiens: GTP + H2O => GDP + phosphate (high affinity for GTP, significant GTPase activity) [Sauvage 1991]; GTP + H2O => GDP + phosphate [Haberland 1999, Illenberger 1998, Gamblin S.J.; Smerdon 1998, Hall 1998, Vitale 1998, Polakis 1991, Janoueix-Lerosey 1992, Fischer 1996, Li 1997, Jones 1995, Quilliam 1990]; GTP + H2O => GDP + phosphate (cycling between the active GTP bound and the inactive GDP bound state, slow GTPase activity) [Rittinger 1997]; GTP + H2O => GDP + phosphate (increased rate of nucleotide dissociation by interaction with guanosine exchanges factors that facilitates loading with GTP) [Geyer 1997]; GTP + H2O => GDP + phosphate (unidirectional cycle in which exchange of GDP for GTP turns on a switch and GTP hydrolysis turns it off) [Bourne 1991]; GTP + H2O -> GDP + phosphate [Zhao 2002, Jeyaraj 2011, Kopra 2014, Hsiao 2014, Aizawa 2015, Ferri 2013, Shen 2012, Tsai 2014, Schaefer 2014, Spuul 2014, Knihtila 2019, Zhang 2017, Yoo 2019, Francis 2017]; RASL11A is down-regulated in prostate tumors and may have a tumor suppressor role in prostate cancer [Louro 2004]; GTP + H2O -> GDP + phosphate (Rab27a has a determinant role in melanocytes and lymphocytes, role in melanosome peripheral transfer, required for cytotoxic granule exocytosis) [Menasche 2003]; GTP + H2O -> GDP + phosphate (Rac1 regulates gene expression, cell cycle progression and rearrangement of the actin cytoskeleton, Rac1 is ubiquitously expressed and regulates a wide variety of cellular processes) [Haeusler 2003]; GTP + H2O -> GDP + phosphate (Rac2 may be responsible for the regulation of the oxidative burst in hematopoietic cells) [Haeusler 2003]; GTP + H2O -> GDP + phosphate (Rac3 is ubiquitously expressed and regulates a wide variety of cellular processes) [Haeusler 2003]; GTP + H2O -> GDP + phosphate (Cdc42 causes formation of filopodia, which might be involved in the recognition of the extracellular environment) [Wennerberg 2004]; GTP + H2O -> GDP + phosphate (Rac1 promotes actin polymerization and the formation of lamellipodia of migrating cells) [Wennerberg 2004]; GTP + H2O -> GDP + phosphate (RhoA promotes actin-myosin contractility and, thereby, the formation of stress fibers and focal adhesions, regulating cell shape, attachment and motility) [Wennerberg 2004]; GTP + H2O -> GDP + phosphate (Rab21 has a role in the dynamics of the early endocytic pathway) [Simpson 2004]; GTP + H2O; comment, then products: RHEBL1 may play an important role in the NF-kappa B-mediated gene transcription GDP + phosphate [Yuan 2005]
Natural substrates and products in Homo sapiens: GTP + H2O -> GDP + phosphate (tuberous sclerosis complex TSC2 displays activity of a GTPase-activating protein specifically towards the small G protein Rheb and inhibits its ability to stimulate the mTOR signalling pathway) [Li 2004]; GTP + H2O -> GDP + phosphate (small GTPases Rab5 and RalA regulate intracellular traffic of P-glycoprotein. Altering the intracellular trafficking of P-glycoprotein by modulation of its small GTPase regulators can be potential strategy to overcome multidrug resistance, a major obstacle in cancer chemotherapy) [Fu 2007a]; GTP + H2O -> GDP + phosphate (the small GTPase Rac plays a crucial role in activation of Nox2- and Nox1-based oxidases i all the possible combinations of the organizer p47phox or Noxo1 with the activator p67phox or Noxa1) [Miyano 2007]; GTP + H2O -> GDP + phosphate (small GTPase Ral mediates SDF-1-induced migration of B cells and multiple myeloma cells) [de Gorter 2008]; Co-regulation of constitutive nitric oxide synthases and NADPH oxidase by the small GTPase Rac [Selvakumar 2008]; small GTPase Rac is directly involved in activation of the superoxide-producing NADPH oxidase Nox1 [Miyano 2006]; the Ral-exocyst pathway participates in the regulation of platelet dense granule secretion by enhancing the Ca2+ sensitivity of the secretion [Kawato 2008]; GTP + H2O -> GDP + phosphate (small nuclear GTPase Ran controls the directionality of macromolecular transport between the nucleus and the cytoplasm. Ran has important roles during mitosis, when the nucleus is reorganized to allow chromosome segregation. Ran directs the assembly of the mitotic spindle, nuclear-envelope dynamics and the timing of cell-cycle transitions) [Clarke 2008]; Rap1 plays a critical role in the regulation of beta1-integrin affinity, adhesion, and migration in endothelial cells and in postnatal neovascularization [Carmona 2009]; RhoA may serve as intermediary for functional receptor for thromboxane A2-signaling axis to regulate tumor cell motility [Nie 2008]; RhoH inhibits IkappaB degradation and acts as a specific negative regulator for Rac and RhoA-induced p38 activity [Fueller 2008a]; the small GTPase RhoH is an atypical regulator of haematopoietic cells [Fueller 2008a]; p21-activated kinase 1 + H2O -> activated p21-activated kinase 1 + ? (Gamide signals Rac/Cdc42 to activate p21-activated kinase 1) [He 2008]; Rho-activated kinase + H2O -> activated Rho-activated kinase + ? (Ggly signals Rac/Cdc42 to activate Rho-activated kinase) [He 2008]
Natural substrates and products in Homo sapiens: RhoA activity is required for modulating cell migration and proliferation through cytoskeleton reorganization and focal adhesion formation in response to wounding [Yin 2008]; Rho and Rac play a role in the regulation cytoskeletal remodeling and EC barrier regulation [Birukov 2009]; GTP + H2O -> GDP + phosphate (enzyme Rheb contains a high basal GTP level) [Lee 2013]; enzyme Rheb does not co-localize with microtubules but interacts with unpolymerized free alphabeta-tubulin, alphabeta-tubulin is a Rheb-binding protein. Rheb binds to deacetylated soluble alphabeta-tubulin [Lee 2013]; at least 3 mitogen-activated protein kinases (MAPKs) are direct targets of Rac1: MLK2, MLK3, and MEKK4 [Ferri 2013]
Substrates and products in Homo sapiens: guanosine 5'-O-(3-thiotriphosphate) + H2O -> guanosine 5'-O-diphosphate + thiophosphate (poorly hydrolyzable, GTP[S]-activated Rac1 and Cdc42, but not RhoA, stimulate activity of phospholipase C-beta2 protein in complex with Rho GDP dissociation inhibitor protein LyGDL) [Illenberger 1998]; guanosine 5'-O-(3-thiotriphosphate) + H2O -> guanosine 5'-O-diphosphate + thiophosphate (no detectable hydrolysis of GTP at the ARF domain p3, 35-40% of the GTP bound to ARD1 domain p8 hydrolyzed in 1 h at room temperature) [Vitale 1998]; GTP + H2O => GDP + phosphate (increased rate of nucleotide dissociation by interaction with guanosine exchange factors that facilitates loading with GTP) [Geyer 1997]; GTP + H2O -> GDP + phosphate (intrinsic GTPase reaction mechanism, biphasic reaction) [Zhao 2002]; GTP + H2O -> GDP + phosphate [Louro 2004, Wennerberg 2004, Simpson 2004, Kobayashi 2009, Fenwick 2009, Li 2009, Carmona 2009, Nie 2008, Lu 2009, Birukov 2009, Lee 2013, Spuul 2014]; GTP + H2O -> GDP + phosphate (Trp-73 is a key position for interaction with the specific effectors of Rab27a, both in melanocytes and cytotoxic cells, Trp-73 is essential for the intrinsic GTPase activity, Gln-78 may stabilize the catalytic transition state between switch I and II) [Menasche 2003]; GTP + H2O -> GDP + phosphate (nucleotide binding and hydrolysis properties, comparison with the properties of the Rac isoforms Rac1 and Rac2) [Haeusler 2003]; GTP + H2O -> GDP + phosphate (nucleotide binding and hydrolysis properties, comparison with the properties of the Rac isoforms Rac1 and Rac3, Rac2 structure, altered dynamics of Rac2 at the switch I region may be responsible for the differing biochemical properties compared with Rac1 and 3) [Haeusler 2003]; GTP + H2O -> GDP + phosphate (nucleotide binding and hydrolysis properties, comparison with the properties of the Rac isoforms Rac2 and Rac3, enzyme structure) [Haeusler 2003]; GTP + H2O RHEBL1 may play an important role in the NF-kappa B-mediated gene transcription; products: GDP + phosphate [Yuan 2005]; GTP + H2O -> GDP + phosphate (two conformational states of Ras GTPase exhibit differential GTP-binding kinetics) [Liao 2008]; MEK kinase 1 + H2O -> ? (RhoA binds and activates MEK kinase 1) [Li 2009]; guanosine 5'-O-(3-thio)triphosphate + H2O -> guanosine 5'-diphosphate + thiophosphate [Hayes 2009]; kinetic analysis of the GTPase nucleotide exchange reaction via homogeneous quenching resonance energy transfer assay, method development overview [Kopra 2014]
Substrates and products in Homo sapiens: Ras binds guanine nucleotides in its guanine nucleotide-binding cleft composed of G-box elements that are conserved among all GTPase proteins [Knihtila 2019]
Metals and ions in Homo sapiens: Mg2+ (octahedrally coordinated within the P-loop region) [Gamblin S.J.; Smerdon 1998]; Mg2+ (in absence of Mg2+ rapid release of GDP but dissociation rate of GTP very slow) [Quilliam 1990]; Mg2+ (coordinated to oxygens of beta- and gamma-phosphates of GTP, essential for GTP hydrolysis) [Bourne 1991]; Mg2+ (the Mg2+ cofactor acts as a stabilizer for the bound nucleotides by slowing down the off and on rates, Mg2+ has only a minor effect on the intrinsic hydrolysis rate of GTP, kinetic study of the interaction of GTP with Cdc42 in the absence and presence of Mg2+) [Zhao 2002]; Ca2+ (activates) [Jeyaraj 2011]; Mg2+ (nucleotide binding to Ras is greatly enhanced by Mg2+) [Kopra 2014]; Mg2+ (required) [Lee 2013, Shen 2012, Knihtila 2019, Zhang 2017, Yoo 2019]; Ca2+ (required) [Knihtila 2019]
Activators (+) in Homo sapiens: GTPase activating protein GAP (complex formation with Ran, stimulates intrinsic GTPase activity) [Haberland 1999]; GTPase activating protein GAP (RhoGAP) [Gamblin S.J.; Smerdon 1998]; GTPase activating protein GAP [Hall 1998]; guanine nucleotide exchange factor GEF (activation of RhoGTPases through direct protein-protein interaction) [Hall 1998]; Insulin (activation of Rac, assembly of actin filaments) [Hall 1998]; platelet derived growth factor (Rac activation, assembly of actin filaments) [Hall 1998]; Ras (cross-talk between Ras- and Rho subfamilies, activation of Rac) [Hall 1998]; GTPase activating protein GAP (RhoGAP, up to 1000fold activation of GTPase) [Rittinger 1997]; GTPase activating protein GAP (no stimulation of GTP hydrolysis) [Polakis 1991]; GTPase activating protein GAP (Rap2-GAP, stimulation of both Rap1 and Rap2 proteins) [Janoueix-Lerosey 1992]; GTPase activating protein GAP (for Ras-related proteins, stimulates intrinsic GTPase reaction) [Geyer 1997]; guanine nucleotide exchange factor GEF (facilitates loading with GTP) [Geyer 1997, Jones 1995]; GTPase activating protein GAP (p190, binding to and activation of RhoA and cdc42) [Li 1997]; GTPase activating protein GAP (Rap-GAP in neutrophil cytosol, increased rate of GTP hydrolysis) [Quilliam 1990]; GTPase activating protein GAP (stimulating intrinsic GTPase acitivity) [Bourne 1991]; melanophilin (Rab27a effector) [Menasche 2003]; Rac-specific GEF Tiam1 (activates Rac3, but less efficiently than the Rac isoform Rac2) [Haeusler 2003]; Rac-specific GEF Tiam1 (stimulates the GDP exchange reaction, increases the GDP dissociation rate, activates Rac1 less efficiently than Rac2) [Haeusler 2003]; Rac-specific GEF Tiam1 (stimulates the GDP exchange reaction, increases the GDP dissociation rate, activates Rac2 more efficiently than the Rac isoforms Rac1 and Rac3) [Haeusler 2003]; regulation of Cdc42 activity [Wennerberg 2004]; regulation of Rac1 activity [Wennerberg 2004]; regulation of RhoA activity [Wennerberg 2004]; farnesylthiosalicylic acid (markedly enhances RhoA level and activity) [Li 2009]; Ras inhibition and downregulation is expected to enhance RhoA activity [Li 2009]; guanine nucleotide exchange factor Epac (specifically increases Rap1 activity) [Carmona 2009]; U46619 (small GTPase RhoA is activated by the activation of functional receptors for thromboxane A2 like U46619) [Nie 2008]; some of the amino acids that are crucial for GTPase activity are mutated in RhoH so that the protein is a GTPase-deficient, so-called atypical Rho GTPase. Other mechanisms of regulating RhoH activity include regulation at the mRNA level and tyrosine phosphorylation of the protein's unique ITAM-like motif. The C-terminal CaaX box of RhoH is mainly a target for farnesyl-transferase but can also be modified by geranylgeranyltransferase. Isoprenylation of RhoH and changes in subcellular localisation may be an additional factor to fine-tune signalling [Fueller 2008a]
Activators (+) in Homo sapiens: Rho kinase is an important downstream effector of RhoA GTPases [Lu 2009]; p21-activated kinase 1 (interacts with Rac and Cdc42) [He 2008]; heparin-binding epidermal growth factor-like growth factor (induces rapid and strong RhoA activation) [Yin 2008]; lysophosphatidic acid (induces rapid and strong RhoA activation) [Yin 2008]; wounding induces rapid and strong RhoA activation [Yin 2008]; Rac and Rho are also activated by mechanical stimulation like shear stress and cyclic stretch [Birukov 2009]; reduced human Mammarian enabled protein expression enhances Rac1 activity [Higashi 2009]; C3G guanine nucleotide exchange factor [Jeyaraj 2011]; CalDAG-GEF (a guanine nucleotide exchange factor) [Jeyaraj 2011]; cAMP [Jeyaraj 2011]; diacylglycerol [Jeyaraj 2011]; forskolin (the adenylyl cyclase activator strongly and specifically activates Rap1 in microvascular smooth muscle cells) [Jeyaraj 2011]; PDZ-GEF1 (a guanine nucleotide exchange factor) [Jeyaraj 2011]; PDZ-GEF2 (a guanine nucleotide exchange factor) [Jeyaraj 2011]; PLCepsilon (a guanine nucleotide exchange factor) [Jeyaraj 2011]; RasGRP2 (a guanine nucleotide exchange factor) [Jeyaraj 2011]; Ect2cat (RhoA activation) [Kopra 2014]; wild-type RhoA activation by Ect2cat is known to be lower than that of Ras by SOScat because of the lower affinity of GTP for wild-type RhoA than for Ras [Kopra 2014]; SOS980-989 peptide (the recombinant SOS980-989 peptide contains the H-Ras-SOScat interaction contact region, which is known to be able to compete with SOScat for binding to H-Ras) [Kopra 2014]; SOScat (activation of Ras) [Kopra 2014]; alphabeta-tubulin (soluble alphabeta-tubulin acts as a constitutively active Rheb activator that performs direct Rheb-binding, the deacetylated form has a high binding affinity for Rheb. Deacetylated soluble tubulin has a positive role in Rheb function by increasing the GTP-bound Rheb levels. Overexpression of alpha-tubulin K40A increases Rheb-induced S6K1 phosphorylation) [Lee 2013]; cytotoxic necrotizing factor 1 (activation of Rho proteins by the cytotoxic necrotizing factor 1 (CNF1) from Escherichia coli, while the isomeric cytotoxicnecrotizing factor from Yersinia pseudotuberculosis (CNFy) drives GTP-loading of basal RhoB but fails tocause activation of the rhoB promoter and thus its expression. CNF1 inhibits cytokinesis and induces the formation of bi-nucleated (tetraploid) cells. Cytotoxic-necrotizing factors encompass a class of auto-transporter toxins produced by Escherichia coli (CNF1-3) or Yersiniapseudotuberculosis (CNFy). CNF1 deamidates Gln63 in RhoA. CNF1-induced RhoB response depends on the deamidation of Rho proteins) [Huelsenbeck 2013]

References:
[Sauvage 1991] Sauvage, C.; Rumigny, J.F.; Maitre, M. Purification and characterization of G proteins from human brain: modification of GTPase activity upon phosphorylation (1991), Mol. Cell. Biochem., 107, 65-77.
[Haberland 1999] Haberland, J.; Gerke, V. Conserved charged residues in the leucin-rich repeat domain of the Ran GTPase activating protein are required for Ran binding and GTPase activation (1999), Biochem. J., 343, 653-662.
[Illenberger 1998] Illenberger, D.; Schwald, F.; Pimmer, D.; Binder, W.; Maier, G.; Dietrich, A.; Gierschik, P. Stimulation of phospholipase C-beta2 by the Rho GTPases Cdc42Hs and Rac1 (1998), EMBO J., 17, 6241-6249.
[Gamblin S.J.; Smerdon 1998] Gamblin S.J.; Smerdon, S.J. GTPase-activating proteins and their complexes (1998), Curr. Opin. Struct. Biol., 8, 195-201.
[Hall 1998] Hall, A. Rho GTPases and the actin cytoskeleton (1998), Science, 279, 509-514.
[Vitale 1998] Vitale, N.; Moss, J.; Vaughan, M. Molecular characterization of the GTPase-activating domain of ADP-ribosylation factor domain protein 1 (ARD1) (1998), J. Biol. Chem., 273, 2553-2560.
[Rittinger 1997] Rittinger, K.; Walker, P.A.; Eccleston, J.F.; Smerdon, S.J.; Gamblin, S.J. Structure at 1.65 A of RhoA and its GTPase-activating protein in complex with a transition-state analogue (1997), Nature, 389, 758-762.
[Polakis 1991] Polakis, P.G.; Rubinfeld, B.; Evans, T.; McCormick, F. Purification of a plasma membrane-associated GTPase-activating protein specific for rap1/Krec-1 from HL60 cells (1991), Proc. Natl. Acad. Sci. USA, 88, 239-243.
[Janoueix-Lerosey 1992] Janoueix-Lerosey, I.; Polakis, P.; Tavitian, A.; de Gunzburg, J. Regulation of the GTPase activity of the Ras-related Rap2 protein (1992), Biochem. Biophys. Res. Commun., 189, 455-464.
[Geyer 1997] Geyer, M.; Wittinghofer, A. GEFs, GAPs, GDIs and effectors: taking a closer (3D) look at the regulation of Ras-related GTP-binding protein (1997), Curr. Opin. Struct. Biol., 7, 786-792.
[Fischer 1996] Fischer, R.; Wei, Y.; Anagli, J.; Berchtold, M.W. Calmodulin binds to and inhibits GTP binding of the Ras-like GTPase Kir/Gem (1996), J. Biol. Chem., 271, 25067-25070.
[Li 1997] Li, R.; Zhang, B.; Zheng, Y. Structural determinants required for the interaction between Rho GTPase and the GTPase-activating domain p190 (1997), J. Biol. Chem., 272, 32830-32835.
[Jones 1995] Jones, S.; Litt, R. J.; Richardson, C.J.; Segev, N. Requirement of nucleotide exchange factor for Ypt1 GTPase mediated protein transport (1995), J. Cell Biol., 130, 1051-1061.
[Quilliam 1990] Quilliam, L.A.; Der, C.J.; Clark, R.; O'Rourke, E.C.; Zhang, K.; McCormick, F.; Bokoch, G.M. Biochemical characterization of baculovirus-expressed rap1A/Krev-1 and its regulation by GTPase-activating proteins (1990), Mol. Cell. Biol., 10, 2901-2908.
[Bourne 1991] Bourne, H.R.; Sanders, D.A.; McCormick, F. The GTPase superfamily: conserved structure and molecular mechanism (1991), Nature, 349, 117-127.
[Zhao 2002] Zhao, J.; Wang, W.N.; Tan, Y.C.; Zheng, Y.; Wang, Z.X. Effect of Mg2+ on the kinetics of guanine nucleotide binding and hydrolysis by Cdc42 (2002), Biochem. Biophys. Res. Commun., 297, 653-658.
[Louro 2004] Louro, R.; Nakaya, H.I.; Paquola, A.C.; Martins, E.A.; da Silva, A.M.; Verjovski-Almeida, S.; Reis, E.M. RASL11A, member of a novel small monomeric GTPase gene family, is down-regulated in prostate tumors (2004), Biochem. Biophys. Res. Commun., 316, 618-627.
[Menasche 2003] Menasche, G.; Feldmann, J.; Houdusse, A.; Desaymard, C.; Fischer, A.; Goud, B.; de Saint Basile, G. Biochemical and functional characterization of Rab27a mutations occurring in Griscelli syndrome patients (2003), Blood, 101, 2736-2742.
[Haeusler 2003] Haeusler, L.C.; Blumenstein, L.; Stege, P.; Dvorsky, R.; Ahmadian, M.R. Comparative functional analysis of the Rac GTPases (2003), FEBS Lett., 555, 556-560.
[Wennerberg 2004] Wennerberg, K.; Der, C.J. Rho-family GTPases: It's not only Rac and Rho (and I like it) (2004), J. Cell Sci., 117, 1301-1312.
[Simpson 2004] Simpson, J.C.; Griffiths, G.; Wessling-Resnick, M.; Fransen, J.A.; Bennett, H.; Jones, A.T. A role for the small GTPase Rab21 in the early endocytic pathway (2004), J. Cell Sci., 117, 6297-6311.
[Yu 2004] Yu, Y.; Chang, Y.; Li, S.; Hu, H.; Huang, Q.; Ding, J. Expression, purification, crystallization and preliminary structural characterization of the GTPase domain of human Rheb (2004), Acta Crystallogr. Sect. D, D60, 1883-1887.
[Yanuar 2005] Yanuar, A.; Sakurai, S.; Kitano, K.; Hakoshima, T. Expression, purification, crystallization and preliminary crystallographic analysis of human Rad GTPase (2005), Acta Crystallogr. Sect. F, F61, 978-980.
[Paganini 2006] Paganini, S.; Guidetti, G.F.; Catricala, S.; Trionfini, P.; Panelli, S.; Balduini, C.; Torti, M. Identification and biochemical characterization of Rap2C, a new member of the Rap family of small GTP-binding proteins (2006), Biochimie, 88, 285-295.
[Zou 2006] Zou, H.; Hu, L.; Li, J.; Zhan, S.; Cao, K. Cloning and characterization of a novel small monomeric GTPase, RasL10B, with tumor suppressor potential (2006), Biotechnol. Lett., 28, 1901-1908.
[Huber 2005] Huber, S.K.; Scheidig, A.J. High resolution crystal structures of human Rab4a in its active and inactive conformations (2005), FEBS Lett., 579, 2821-2829.
[Yanuar 2006] Yanuar, A.; Sakurai, S.; Kitano, K.; Hakoshima, T. Crystal structure of human Rad GTPase of the RGK-family (2006), Genes Cells, 11, 961-968.
[Shutes 2006] Shutes, A.; Berzat, A.C.; Chenette, E.J.; Cox, A.D.; Der, C.J. Biochemical analyses of the Wrch atypical Rho family GTPases (2006), Methods Enzymol., 406, 11-26.
[Yuan 2005] Yuan, J.; Shan, Y.; Chen, X.; Tang, W.; Luo, K.; Ni, J.; Wan, B.; Yu, L. Identification and characterization of RHEBL1, a novel member of Ras family, which activates transcriptional activities of NF-kappa B (2005), Mol. Biol. Rep., 32, 205-214.
[Li 2004] Li, Y.; Inoki, K.; Guan, K.L. Biochemical and functional characterizations of small GTPase Rheb and TSC2 GAP activity (2004), Mol. Cell. Biol., 24, 7965-7975.
[Hirai 2007] Hirai, F.; Nakayamada, S.; Okada, Y.; Saito, K.; Kurose, H.; Mogami, A.; Tanaka, Y. Small GTPase Rho signaling is involved in beta1 integrin-mediated up-regulation of intercellular adhesion molecule 1 and receptor activator of nuclear factor kappaB ligand on osteoblasts and osteoclast maturation (2007), Biochem. Biophys. Res. Commun., 356, 279-285.
[Nikolova 2007] Nikolova, E.; Mitev, V.; Zhelev, N.; Deroanne, C.F.; Poumay, Y. The small Rho GTPase Rac1 controls normal human dermal fibroblasts proliferation with phosphorylation of the oncoprotein c-myc (2007), Biochem. Biophys. Res. Commun., 359, 834-839.
[Liao 2008] Liao, J.; Shima, F.; Araki, M.; Ye, M.; Muraoka, S.; Sugimoto, T.; Kawamura, M.; Yamamoto, N.; Tamura, A.; Kataoka, T. Two conformational states of Ras GTPase exhibit differential GTP-binding kinetics (2008), Biochem. Biophys. Res. Commun., 369, 327-332.
[Fu 2007a] Fu, D.; van Dam, E.M.; Brymora, A.; Duggin, I.G.; Robinson, P.J.; Roufogalis, B.D. The small GTPases Rab5 and RalA regulate intracellular traffic of P-glycoprotein (2007), Biochim. Biophys. Acta, 1773, 1062-1072.
[Miyano 2007] Miyano, K.; Sumimoto, H. Role of the small GTPase Rac in p22phox-dependent NADPH oxidases (2007), Biochimie, 89, 1133-1144.
[de Gorter 2008] de Gorter, D.J.; Reijmers, R.M.; Beuling, E.A.; Naber, H.P.; Kuil, A.; Kersten, M.J.; Pals, S.T.; Spaargaren, M. The de Gorter, D.J.; Reijmers, R.M.; Beuling, E.A.; Naber, H.P.; Kuil, A.; Kersten, M.J.; Pals, S.T.; Spaargaren, M.: The small GTPase Ral mediates SDF-1-induced migration of B cells and multiple myeloma cells (2008), Blood, 111, 3364-3372.
[Burguete 2008] Burguete, A.S.; Fenn, T.D.; Brunger, A.T.; Pfeffer, S.R. Rab and Arl GTPase family members cooperate in the localization of the golgin GCC185 (2008), Cell, 132, 286-298.
[Crema 2006] Crema, V.O.; Hamassaki, D.E.; Santos, M.F. Small Rho GTPases are important for acinus formation in a human salivary gland cell line (2006), Cell Tissue Res., 325, 493-500.
[Martinez-Salgado 2008] Martinez-Salgado, C.; Rodriguez-Pena, A.B.; Lopez-Novoa, J.M. Involvement of small Ras GTPases and their effectors in chronic renal disease (2008), Cell. Mol. Life Sci., 65, 477-492.
[Selvakumar 2008] Selvakumar, B.; Hess, D.T.; Goldschmidt-Clermont, P.J.; Stamler, J.S. Co-regulation of constitutive nitric oxide synthases and NADPH oxidase by the small GTPase Rac (2008), FEBS Lett., 582, 2195-2202.
[Miyano 2006] Miyano, K.; Ueno, N.; Takeya, R.; Sumimoto, H. Direct involvement of the small GTPase Rac in activation of the superoxide-producing NADPH oxidase Nox1 (2006), J. Biol. Chem., 281, 21857-21868.
[Kawato 2008] Kawato, M.; Shirakawa, R.; Kondo, H.; Higashi, T.; Ikeda, T.; Okawa, K.; Fukai, S.; Nureki, O.; Kita, T.; Horiuchi, H. Regulation of platelet dense granule secretion by the Ral GTPase-exocyst pathway (2008), J. Biol. Chem., 283, 166-174.
[Dada 2007] Dada, L.A.; Novoa, E.; Lecuona, E.; Sun, H.; Sznajder, J.I. Role of the small GTPase RhoA in the hypoxia-induced decrease of plasma membrane Na,K-ATPase in A549 cells (2007), J. Cell Sci., 120, 2214-2222.
[Scapin 2006] Scapin, S.M.; Carneiro, F.R.; Alves, A.C.; Medrano, F.J.; Guimaraes, B.G.; Zanchin, N.I. The crystal structure of the small GTPase Rab11b reveals critical differences relative to the Rab11a isoform (2006), J. Struct. Biol., 154, 260-268.
[Koziel 2008] Koziel, H. Rho GTPases in alveolar macrophage phagocytosis (2008), Methods Enzymol., 439, 303-313.
[Clarke 2008] Clarke, P.R.; Zhang, C. Spatial and temporal coordination of mitosis by Ran GTPase (2008), Nat. Rev. Mol. Cell Biol., 9, 464-477.
[Kobayashi 2009] Kobayashi, T.; Hori, Y.; Ueda, N.; Kajiho, H.; Muraoka, S.; Shima, F.; Kataoka, T.; Kontani, K.; Katada, T. Biochemical characterization of missense mutations in the Arf/Arl-family small GTPase Arl6 causing Bardet-Biedl syndrome (2009), Biochem. Biophys. Res. Commun., 381, 439-442.
[Fenwick 2009] Fenwick, R.; Prasannan, S.; Campbell, L.; Nietlispach, D.; Evetts, K.; Camonis, J.; Mott, H.; Owen, D. Solution structure and dynamics of the small GTPase RalB in its active conformation: significance for effector protein binding (2009), Biochemistry, 48, 2192-2206.
[Li 2009] Li, H.; Ung, C.Y.; Ma, X.H.; Li, B.W.; Low, B.C.; Cao, Z.W.; Chen, Y.Z. Simulation of crosstalk between small GTPase RhoA and EGFR-ERK signaling pathway via MEKK1 (2009), Bioinformatics, 25, 358-364.
[Carmona 2009] Carmona, G.; Goettig, S.; Orlandi, A.; Scheele, J.; Baeuerle, T.; Jugold, M.; Kiessling, F.; Henschler, R.; Zeiher, A.M.; Dimmeler, S.; Chavakis, E. Role of the small GTPase Rap1 for integrin activity regulation in endothelial cells and angiogenesis (2009), Blood, 113, 488-497.
[Nie 2008] Nie, D.; Guo, Y.; Yang, D.; Tang, Y.; Chen, Y.; Wang, M.T.; Zacharek, A.; Qiao, Y.; Che, M.; Honn, K.V. Thromboxane A2 receptors in prostate carcinoma: expression and its role in regulating cell motility via small GTPase Rho (2008), Cancer Res., 68, 115-121.
[Fueller 2008a] Fueller, F.; Kubatzky, K.F. The small GTPase RhoH is an atypical regulator of haematopoietic cells (2008), Cell Commun. Signal., 6, 6-6.
[Lu 2009] Lu, Q.; Longo, F.M.; Zhou, H.; Massa, S.M.; Chen, Y.H. Signaling through Rho GTPase pathway as viable drug target (2009), Curr. Med. Chem., 16, 1355-1365.
[He 2008] He, H.; Baldwin, G.S. Rho GTPases and p21-activated kinase in the regulation of proliferation and apoptosis by gastrins (2008), Int. J. Biochem. Cell Biol., 40, 2018-2022.
[Yin 2008] Yin, J.; Lu, J.; Yu, F.S. Role of small GTPase Rho in regulating corneal epithelial wound healing (2008), Invest. Ophthalmol. Vis. Sci., 49, 900-909.
[Birukov 2009] Birukov, K.G. Small GTPases in mechanosensitive regulation of endothelial barrier (2009), Microvasc. Res., 77, 46-52.
[Hayes 2009] Hayes, G.L.; Brown, F.C.; Haas, A.K.; Nottingham, R.M.; Barr, F.A.; Pfeffer, S.R. Multiple Rab GTPase binding sites in GCC185 suggest a model for vesicle tethering at the trans-Golgi (2009), Mol. Biol. Cell, 20, 209-217.
[Higashi 2009] Higashi, M.; Ishikawa, C.; Yu, J.; Toyoda, A.; Kawana, H.; Kurokawa, K.; Matsuda, M.; Kitagawa, M.; Harigaya, K. Human Mena associates with Rac1 small GTPase in glioblastoma cell lines (2009), PLoS ONE, 4, e4765.
[Fueller 2008b] Fueller, F.; Schmidt, G. The polybasic region of Rho GTPases defines the cleavage by Yersinia enterocolitica outer protein T (YopT) (2008), Protein Sci., 17, 1456-1462.
[Jeyaraj 2011] Jeyaraj, S.C.; Unger, N.T.; Chotani, M.A. Rap1 GTPases: an emerging role in the cardiovasculature (2011), Life Sci., 88, 645-652.
[Zoppino 2010] Zoppino, F.C.; Militello, R.D.; Slavin, I.; Alvarez, C.; Colombo, M.I. Autophagosome formation depends on the small GTPase Rab1 and functional ER exit sites (2010), Traffic, 11, 1246-1261.
[Kopra 2014] Kopra, K.; Ligabue, A.; Wang, Q.; Syrjaenpaeae, M.; Blazevits, O.; Veltel, S.; van Adrichem, A.J.; Haenninen, P.; Abankwa, D.; Haermae, H. A homogeneous quenching resonance energy transfer assay for the kinetic analysis of the GTPase nucleotide exchange reaction (2014), Anal. Bioanal. Chem., 406, 4147-4156.
[Lee 2013] Lee, M.N.; Koh, A.; Park, D.; Jang, J.H.; Kwak, D.; Jeon, H.; Kim, J.; Choi, E.J.; Jeong, H.; Suh, P.G.; Ryu, S.H. Deacetylated alphabeta-tubulin acts as a positive regulator of Rheb GTPase through increasing its GTP-loading (2013), Cell. Signal., 25, 539-551.
[Hsiao 2014] Hsiao, B.Y.; Chang, T.K.; Wu, I.T.; Chen, M.Y. Rad GTPase inhibits the NFkappaB pathway through interacting with RelA/p65 to impede its DNA binding and target gene transactivation (2014), Cell. Signal., 26, 1437-1444.
[Huelsenbeck 2013] Huelsenbeck, S.C.; Roggenkamp, D.; May, M.; Huelsenbeck, J.; Brakebusch, C.; Rottner, K.; Ladwein, M.; Just, I.; Fritz, G.; Schmidt, G.; Genth, H. Expression and cytoprotective activity of the small GTPase RhoB induced by the Escherichia coli cytotoxic necrotizing factor 1 (2013), Int. J. Biochem. Cell Biol., 45, 1767-1775.
[Aizawa 2015] Aizawa, M.; Fukuda, M. Small GTPase Rab2B and its specific binding protein Golgi-associated Rab2B interactor-like 4 (GARI-L4) regulate Golgi morphology (2015), J. Biol. Chem., 290, 22250-22261.
[Ferri 2013] Ferri, N.; Contini, A.; Bernini, S.K.; Corsini, A. Role of small GTPase protein Rac1 in cardiovascular diseases: development of new selective pharmacological inhibitors (2013), J. Cardiovasc. Pharmacol., 62, 425-435.
[Shen 2012] Shen, D.W.; Pouliot, L.M.; Gillet, J.P.; Ma, W.; Johnson, A.C.; Hall, M.D.; Gottesman, M.M. The transcription factor GCF2 is an upstream repressor of the small GTPAse RhoA, regulating membrane protein trafficking, sensitivity to doxorubicin, and resistance to cisplatin (2012), Mol. Pharm., 9, 1822-1833.
[Tsai 2014] Tsai, C.H.; Cheng, H.C.; Wang, Y.S.; Lin, P.; Jen, J.; Kuo, I.Y.; Chang, Y.H.; Liao, P.C.; Chen, R.H.; Yuan, W.C.; Hsu, H.S.; Yang, M.H.; Hsu, M.T.; Wu, C.Y.; Wang, Y.C. Small GTPase Rab37 targets tissue inhibitor of metalloproteinase 1 for exocytosis and thus suppresses tumour metastasis (2014), Nat. Commun., 5, 4804.
[Schaefer 2014] Schaefer, A.; Reinhard, N.R.; Hordijk, P.L. Toward understanding RhoGTPase specificity: structure, function and local activation (2014), Small GTPases, 5, 6.
[Spuul 2014] Spuul, P.; Ciufici, P.; Veillat, V.; Leclercq, A.; Daubon, T.; Kramer, I.; Genot, E. Importance of RhoGTPases in formation, characteristics, and functions of invadosomes (2014), Small GTPases, 5, e28195.
[Knihtila 2019] Knihtila, R.; Volmar, A.Y.; Meilleur, F.; Mattos, C. Titration of ionizable groups in proteins using multiple neutron data sets from a single crystal application to the small GTPase Ras (2019), Acta Crystallogr. Sect. F, 75, 111-115 .
[Zhang 2017] Zhang, L.; Dai, F.; Cui, L.; Zhou, B.; Guo, Y. Up-regulation of the active form of small GTPase Rab13 promotes macroautophagy in vascular endothelial cells (2017), Biochim. Biophys. Acta, 1864, 613-624 .
[Yoo 2019] Yoo, J.; Brady, S.; Acosta-Alvarez, L.; Rogers, A.; Peng, J.; Sorensen, L.; Wolff, R.; Mleynek, T.; Shin, D.; Rich, C.; Kircher, D.; Bild, A.; Odelberg, S.; Li, D.; Holmen, S.; Grossmann, A. The small GTPase ARf6 activates PI3K in melanoma to induce a prometastatic state (2019), Cancer Res., 79, 2892-2908 .
[Francis 2017] Francis, J.W.; Newman, L.E.; Cunningham, L.A.; Kahn, R.A. A trimer consisting of the tubulin-specific chaperone D (TBCD), regulatory GTPase ARL2, and beta-tubulin is required for maintaining the microtubule network (2017), J. Biol. Chem., 292, 4336-4349 .